Organism: Xanthium strumarium (Rough cocklebur)

Member: Sesquiterpene synthase TPS1, gene TPS1, UniProt A0A142BX70, EC 4.2.3.57, 4.2.3.127, 4.2.3.-
  (2E,6E)-farnesyl diphosphate => germacrene D + diphosphate [RHEA:68716] PMID:26858282
  (2E,6E)-farnesyl diphosphate => (-)-(E)-beta-caryophyllene + diphosphate [RHEA:28294] PMID:26858282
  (2E,6E)-farnesyl diphosphate => beta-copaene + diphosphate [RHEA:33111] PMID:26858282
  Cofactors: Mg(2+)
  Location: Cytoplasm
  Function: Sesquiterpene synthase involved in the biosynthesis of volatile compounds (PubMed:26858282). Mediates the conversion of (2E,6E)-farnesyl diphosphate (FPP) into germacrene D, (-)-(E)-beta-caryophyllene and beta-copaene (PubMed:26858282).
  Evidence for the pathway: curator inference
Member: Sesquiterpene synthase TPS2, gene TPS2, UniProt A0A142BX74, EC 4.2.3.179
  (2E,6E)-farnesyl diphosphate => guaia-4,6-diene + diphosphate [RHEA:54108] PMID:26858282
  Cofactors: Mg(2+)
  Location: Cytoplasm
  Evidence for the pathway: curator inference
Member: Sesquiterpene synthase TPS3, gene TPS3, UniProt A0A0D4D912, EC 4.2.3.23
  (2E,6E)-farnesyl diphosphate => (+)-(R)-germacrene A + diphosphate [RHEA:12516] PMID:26858282
  Cofactors: Mg(2+)
  Location: Cytoplasm
  Evidence for the pathway: curator inference

Pathway: terpenoid biosynthesis (secondary metabolite biosynthesis) in Xanthium strumarium (Rough cocklebur).
